# ATP phosphohydrolase
KEGG reaction R00086

## Equation
ATP + H2O <=> ADP + Orthophosphate

## Compounds
  H2O (C00001, H2O)
  ATP (C00002, C10H16N5O13P3)
  ADP (C00008, C10H15N5O10P2)
  Orthophosphate (C00009, H3PO4)

## Substrate-product pairs
  ATP / ADP (RC00002)

## Pathways
  Purine metabolism (map00230)
  Metabolic pathways (map01100)
  Biosynthesis of secondary metabolites (map01110)
  Nucleotide metabolism (map01232)

## Modules
  F-type ATPase, prokaryotes and chloroplasts (M00157)
  F-type ATPase, eukaryotes (M00158)
  V/A-type ATPase, prokaryotes (M00159)
  V-type ATPase, eukaryotes (M00160)

## Enzymes
  nucleoside-triphosphate phosphatase (EC 3.6.1.15)
  apyrase (EC 3.6.1.5)
  ATP diphosphatase (EC 3.6.1.8)
  H+-transporting two-sector ATPase (EC 7.1.2.2)
  (EC 3.6.1.-)

## Orthologs
  adenosinetriphosphatase (ENTPD2, K01509): human ENTPD2
  apyrase (ENTPD1_3_8, CD39, K01510): human ENTPD8, ENTPD1, ENTPD3; Arabidopsis AT1G14230, AT1G14240, AT1G14250, AT2G02970
  nucleoside-triphosphatase (NTPCR, K06928): human NTPCR; Arabidopsis AT5G66005
  apyrase (APY, K14641): Arabidopsis APY1, APY2
  Golgi apyrase (YND1, K14642): budding yeast YND1

## Cross-references
  RHEA: 13068 14676 14736 15184 20624 20855
